Curated chemical-gene interactions, Comparative Toxicogenomics Database
Organism: Homo sapiens

The compound results in decreased expression of protein:
- CDKN1A, SIRT1 (PMID 22245592)

The compound results in increased expression of protein:
- EGLN1, MYC (PMID 22245592)

The compound results in increased phosphorylation of protein:
- ESR1, NOS3 (PMID 22982565)

The compound results in increased expression of mRNA:
- NOS3 (PMID 22982565)

Interactions in context:
- [the compound results in decreased activity of SIRT1 protein] inhibits the reaction [Oxygen deficiency results in decreased expression of CTNNB1] (PMID 22245592)
- [the compound results in decreased activity of SIRT1 protein] inhibits the reaction [Oxygen deficiency results in decreased expression of EGLN1 protein] (PMID 22245592)
- [1,3-bis(4-hydroxyphenyl)-4-methyl-5-(4-(2-piperidinylethoxy)phenol)-1H-pyrazole binds to and results in decreased activity of ESR1 protein] inhibits the reaction [the compound results in increased phosphorylation of NOS3 protein] (PMID 22982565)
- ESR1 protein affects the reaction [the compound results in increased phosphorylation of NOS3 protein] (PMID 22982565)
- [Chrysenes binds to and results in decreased activity of ESR2 protein] inhibits the reaction [the compound results in increased phosphorylation of NOS3 protein] (PMID 22982565)
- ESR2 protein affects the reaction [the compound results in increased phosphorylation of NOS3 protein] (PMID 22982565)
- [the compound results in decreased activity of SIRT1 protein] inhibits the reaction [Oxygen deficiency results in increased expression of HIF1A protein] (PMID 22245592)
- [the compound results in decreased activity of SIRT1 protein] inhibits the reaction [Oxygen deficiency results in decreased expression of MYC protein] (PMID 22245592)
- 2-(4-morpholinyl)-8-phenyl-4H-1-benzopyran-4-one inhibits the reaction [the compound results in increased phosphorylation of NOS3 protein] (PMID 22982565)
- [AG 1879 results in decreased activity of SRC protein] inhibits the reaction [the compound results in increased phosphorylation of NOS3 protein] (PMID 22982565)
- dorsomorphin inhibits the reaction [the compound results in increased phosphorylation of NOS3 protein] (PMID 22982565)
- Fulvestrant inhibits the reaction [the compound results in increased phosphorylation of NOS3 protein] (PMID 22982565)
- Pertussis Toxin inhibits the reaction [the compound results in increased phosphorylation of NOS3 protein] (PMID 22982565)
- the compound results in increased phosphorylation of and results in increased activity of SRC protein (PMID 22982565)

Effects on cell and tissue processes:
- the compound affects positive regulation of cAMP-dependent protein kinase activity, in Urinary Bladder, Cell Line, Tumor (PMID 22982565)
- the compound affects positive regulation of cAMP-dependent protein kinase activity, in Human Umbilical Vein Endothelial Cells (PMID 22982565)
- the compound affects positive regulation of intracellular estrogen receptor signaling pathway, in Urinary Bladder, Cell Line, Tumor (PMID 22982565)
- the compound affects positive regulation of intracellular estrogen receptor signaling pathway, in Human Umbilical Vein Endothelial Cells (PMID 22982565)
- [1,3-bis(4-hydroxyphenyl)-4-methyl-5-(4-(2-piperidinylethoxy)phenol)-1H-pyrazole binds to and results in decreased activity of ESR1 protein] inhibits the reaction [the compound affects positive regulation of nitric oxide biosynthetic process], in Urinary Bladder, Cell Line, Tumor (PMID 22982565)
- 2-(4-morpholinyl)-8-phenyl-4H-1-benzopyran-4-one inhibits the reaction [the compound affects positive regulation of nitric oxide biosynthetic process], in Urinary Bladder, Cell Line, Tumor (PMID 22982565)
- [AG 1879 binds to and results in decreased activity of SRC protein] inhibits the reaction [the compound affects positive regulation of nitric oxide biosynthetic process], in Urinary Bladder, Cell Line, Tumor (PMID 22982565)
- the compound affects positive regulation of nitric oxide biosynthetic process, in Urinary Bladder, Cell Line, Tumor (PMID 22982565)
- [the compound results in increased phosphorylation of NOS3 protein] which affects positive regulation of nitric oxide biosynthetic process, in Urinary Bladder, Cell Line, Tumor (PMID 22982565)
- [Chrysenes binds to and results in decreased activity of ESR2 protein] inhibits the reaction [the compound affects positive regulation of nitric oxide biosynthetic process], in Urinary Bladder, Cell Line, Tumor (PMID 22982565)
- Fulvestrant inhibits the reaction [the compound affects positive regulation of nitric oxide biosynthetic process], in Urinary Bladder, Cell Line, Tumor (PMID 22982565)
- Pertussis Toxin inhibits the reaction [the compound affects positive regulation of nitric oxide biosynthetic process], in Urinary Bladder, Cell Line, Tumor (PMID 22982565)
- the compound affects positive regulation of phosphatidylinositol 3-kinase signaling, in Urinary Bladder, Cell Line, Tumor (PMID 22982565)
- Fulvestrant inhibits the reaction [the compound affects positive regulation of phosphatidylinositol 3-kinase signaling], in Urinary Bladder, Cell Line, Tumor (PMID 22982565)
- the compound affects positive regulation of protein kinase B signaling, in Urinary Bladder, Cell Line, Tumor (PMID 22982565)
- Fulvestrant inhibits the reaction [the compound affects positive regulation of protein kinase B signaling], in Urinary Bladder, Cell Line, Tumor (PMID 22982565)

Compound: amurensin G (MeSH C553921)
